MNXR154884: BIOMASS OtherSOLUTES wild type

Reaction: 1gOtherSolutes2 (MNXM1091670) = BIOMASS + 0.000223 (6R)-10-formyltetrahydrofolate (MNXM1102376) + 2.5e-05 [2Fe-2S](2+) (MNXM1107419) + 0.000223 Fe(II)-heme o (MNXM1107744) + 0.03327 putrescine (MNXM118) + 0.000223 (6S)-5-methyl-5,6,7,8-tetrahydrofolate (MNXM1363963) + 0.006388 Fe(2+) (MNXM1370983) + 0.007428 Fe(3+) (MNXM1370984) + 3e-06 Lipoate (protein bound) (MNXM147499) + 0.000658 Mn(2+) (MNXM2255) + 0.000223 heme b (MNXM249) + 0.000223 thiamine diphosphate (MNXM256) + 0.000223 riboflavin (MNXM270) + 1.9895 Na(+) (MNXM27) + 2e-06 biotin (MNXM304) + 0.000223 chorismate (MNXM337) + 0.004126 sulfate (MNXM58) + 0.008253 Mg(2+) (MNXM653) + 7e-06 molybdate (MNXM726092) + 0.000324 Zn(2+) (MNXM729215) + 0.012379 NH4(+) (MNXM729302) + 0.000223 thiamine (MNXM730135) + 0.000248 [4Fe-4S](2+) cluster (MNXM732007) + 0.004952 chloride (MNXM735978) + 0.18569 K(+) (MNXM95)
Not balanced or not checked.
Compounds:
- 1gOtherSolutes2 (MNXM1091670; biggM:1gOtherSolutes2)
- BIOMASS (BIOMASS; mnx:BIOMASS)
- (6R)-10-formyltetrahydrofolate (MNXM1102376; chebi:195366), C20H21N7O7, charge -2, SMILES NC1=NC2=C(N[C@@H](CN(C=O)C3=CC=C(C(=O)N[C@@H](CCC(=O)[O-])C(=O)[O-])C=C3)CN2)C(=O)N1
- [2Fe-2S](2+) (MNXM1107419; chebi:33737), Fe2S2, charge 2, SMILES S1[Fe+]S[Fe+]1
- Fe(II)-heme o (MNXM1107744; chebi:60530), C49H56FeN4O5, charge -2, SMILES C=CC1=C(C)C2=[N+]3C1=CC1=C(C)C(CCC(=O)[O-])=C4C=C5C(CCC(=O)[O-])=C(C)C6=[N+]5[Fe-2]3(N3C(=C6)C(C)=C([C@@H](O)CC/C=C(\C)CC/C=C(\C)CCC=C(C)C)C3=C2)N14
- putrescine (MNXM118; chebi:326268), C4H14N2, charge 2, SMILES [NH3+]CCCC[NH3+]
- (6S)-5-methyl-5,6,7,8-tetrahydrofolate (MNXM1363963; chebi:18608), C20H23N7O6, charge -2, SMILES CN1C2=C(N=C(N)NC2=O)NC[C@@H]1CNC1=CC=C(C(=O)N[C@@H](CCC(=O)[O-])C(=O)[O-])C=C1
- Fe(2+) (MNXM1370983; chebi:29033), Fe, charge 2, SMILES [Fe+2]
- Fe(3+) (MNXM1370984; chebi:29034), Fe, charge 3, SMILES [Fe+3]
- Lipoate (protein bound) (MNXM147499; biggM:lipopb)
- Mn(2+) (MNXM2255; chebi:29035), Mn, charge 2, SMILES [Mn+2]
- heme b (MNXM249; chebi:60344), C34H30FeN4O4, charge -2, SMILES C=CC1=C(C)C2=CC3=C(C=C)C(C)=C4C=C5C(C)=C(CCC(=O)[O-])C6=[N+]5[Fe-2]5(N7C(=CC1=[N+]25)C(C)=C(CCC(=O)[O-])C7=C6)N43
- thiamine diphosphate (MNXM256; chebi:58937), C12H16N4O7P2S, charge -2, SMILES CC1=NC(N)=C(C[N+]2=CSC(CCOP(=O)([O-])OP(=O)([O-])[O-])=C2C)C=N1
- riboflavin (MNXM270; chebi:57986), C17H19N4O6, charge -1, SMILES CC1=C(C)C=C2C(=C1)N=C1C(=O)[N-]C(=O)N=C1N2C[C@H](O)[C@H](O)[C@H](O)CO
- Na(+) (MNXM27; chebi:29101), Na, charge 1, SMILES [Na+]
- biotin (MNXM304; chebi:57586), C10H15N2O3S, charge -1, SMILES O=C([O-])CCCC[C@@H]1SC[C@@H]2NC(=O)N[C@@H]21
- chorismate (MNXM337; chebi:29748), C10H8O6, charge -2, SMILES C=C(O[C@@H]1C=C(C(=O)[O-])C=C[C@H]1O)C(=O)[O-]
- sulfate (MNXM58; chebi:16189), O4S, charge -2, SMILES O=S(=O)([O-])[O-]
- Mg(2+) (MNXM653; chebi:18420), Mg, charge 2, SMILES [Mg+2]
- molybdate (MNXM726092; chebi:36264), MoO4, charge -2, SMILES O=[Mo](=O)([O-])[O-]
- Zn(2+) (MNXM729215; chebi:29105), Zn, charge 2, SMILES [Zn+2]
- NH4(+) (MNXM729302; chebi:28938), H4N, charge 1, SMILES [H][N+]([H])([H])[H]
- thiamine (MNXM730135; chebi:18385), C12H17N4OS, charge 1, SMILES CC1=NC=C(C[N+]2=CSC(CCO)=C2C)C(N)=N1
- [4Fe-4S](2+) cluster (MNXM732007; chebi:33722), H4Fe4S4, charge 2, SMILES [H]S12[Fe]3S4([H])[Fe]1S1([H])[Fe+]2S3([H])[Fe+]41
- chloride (MNXM735978; chebi:17996), Cl, charge -1, SMILES [Cl-]
- K(+) (MNXM95; chebi:29103), K, charge 1, SMILES [K+]

The same reaction in each source database:
- BiGG BIOMASS_OtherSOLUTES_wild_type (BIOMASS OtherSOLUTES wild type): 1gOtherSolutes2 = BIOMASS + 0.000223 10-Formyltetrahydrofolate + 2.5e-05 [2Fe-2S] iron-sulfur cluster + 0.000248 [4Fe-4S] iron-sulfur cluster + 0.000223 5-Methyltetrahydrofolate + 2e-06 Biotin + 0.000223 Chorismate + 0.004952 Chloride + 0.006388 Fe2+ mitochondria + 0.007428 Iron (Fe3+) + 0.000223 Heme O C49H56FeN4O5 + 0.18569 Potassium + 3e-06 Lipoate (protein bound) + 0.008253 Magnesium + 0.000658 Manganese + 7e-06 Molybdate + 1.9895 Sodium + 0.012379 Ammonium + 0.000223 Protoheme C34H30FeN4O4 + 0.03327 Putrescine + 0.000223 Riboflavin C17H20N4O6 + 0.004126 Sulfate + 0.000223 Thiamin + 0.000223 Thiamine diphosphate + 0.000324 Zinc
